SMPD1
Organism: Homo sapiens

Complexes listed under this subunit:
1. SMPD1 x3 [PDB; PDB:5i8r, PDB:5jg8]